Pathway figure: Organization of the carotenoid biosynthetic gene cluster of Pantoea ananatis
Paper: Metabolic Engineering of Carotenoid Biosynthesis in Escherichia coli by Ordered Gene Assembly in Bacillus subtilis . Tomoko Nishizaki, et al. Appl Environ Microbiol. 2007 Feb;73(4):1355-1361. PMC1828653, F1

Caption: (A) Organization of the carotenoid biosynthetic gene cluster of Pantoea ananatis. This cluster is composed of two transcriptional units; one is transcribed from PcrtE to crtE-crtX-crtY-crtI-crtB, and the other is PcrtZ-crtZ. (B) Carotenoid biosynthetic pathway. FPP, farnesyl pyrophosphate; IPP, isopentenyl diphosphate; GGPP, geranylgeranyl pyrophosphate; CrtE, GGPP synthase; CrtB, phytoene synthase; CrtI, phytoene desaturase; CrtY, lycopene cyclase; CrtZ, β-carotene hydroxylase; CrtX, zeaxanthin glucosyltransferase.
